Reaction: acetyl-CoA + Alcohol = CoA + Acetic ester
Not balanced or not checked.
Compounds:
- acetyl-CoA (MNXM1104266; chebi:57288), C23H34N7O17P3S, charge -4, SMILES CC(=O)SCCNC(=O)CCNC(=O)[C@H](O)C(C)(C)COP(=O)([O-])OP(=O)([O-])OC[C@H]1O[C@@H](N2C=NC3=C2N=CN=C3N)[C@H](O)[C@@H]1OP(=O)([O-])[O-]
- Alcohol (MNXM730847; seedM:cpd00057), HO*, charge 0, SMILES [*]O[H]
- CoA (MNXM727276; chebi:57287), C21H32N7O16P3S, charge -4, SMILES CC(C)(COP(=O)([O-])OP(=O)([O-])OC[C@H]1O[C@@H](N2C=NC3=C2N=CN=C3N)[C@H](O)[C@@H]1OP(=O)([O-])[O-])[C@@H](O)C(=O)NCCC(=O)NCCS
- Acetic ester (MNXM729090; seedM:cpd11966), C2H3O2*, charge 0, SMILES [*]OC(C)=O

The same reaction in each source database:
- ModelSEED: Acetyl-CoA + Alcohol = CoA + Acetic ester

Names: Acetyl-CoA:alcohol O-acetyltransferase; R00627; alcohol O-acetyltransferase
EC numbers: 2.3.1.84 (alcohol O-acetyltransferase)
Source identifiers: ModelSEED rxn05875
MetaNetX MNXR147005
